Drug: Ciprofloxacin hydrate (JAN)
KEGG drug D10822
Also called: Ciprofloxacin hemiheptahydrate

Properties:
- Formula: (C17H18FN3O3)2. 7H2O
- Exact mass: 788.3404
- Mol weight: 788.79

Efficacy:
- Antibacterial, Nucleic acid biosynthesis inhibitor

Targets:
- DNA gyrase

Interactions:
- CYP inhibition: CYP1A2

Class:
- Antibacterial
- DG01550  Quinolone
- DG01549  Fluoroquinolone
- Metabolizing enzyme inhibitor
- DG01634  CYP1A2 inhibitor

Classification:
- Anatomical Therapeutic Chemical (ATC) classification > J ANTIINFECTIVES FOR SYSTEMIC USE > J01 ANTIBACTERIALS FOR SYSTEMIC USE > J01M QUINOLONE ANTIBACTERIALS > J01MA Fluoroquinolones > J01MA02 Ciprofloxacin
- Anatomical Therapeutic Chemical (ATC) classification > S SENSORY ORGANS > S01 OPHTHALMOLOGICALS > S01A ANTIINFECTIVES > S01AE Fluoroquinolones > S01AE03 Ciprofloxacin
- Anatomical Therapeutic Chemical (ATC) classification > S SENSORY ORGANS > S02 OTOLOGICALS > S02A ANTIINFECTIVES > S02AA Antiinfectives > S02AA15 Ciprofloxacin
- Anatomical Therapeutic Chemical (ATC) classification > S SENSORY ORGANS > S03 OPHTHALMOLOGICAL AND OTOLOGICAL PREPARATIONS > S03A ANTIINFECTIVES > S03AA Antiinfectives > S03AA07 Ciprofloxacin
- Drug groups > Antibacterial > DG01550  Quinolone > DG01549  Fluoroquinolone > DG00617  Ciprofloxacin
- Drug groups > Metabolizing enzyme inhibitor > DG01634  CYP1A2 inhibitor > DG00617  Ciprofloxacin
- Antimicrobials > Antibacterials > Nucleic acid synthesis inhibitor > Fluoroquinolone
- Drug metabolizing enzymes and transporters [br08309.html] > Drug metabolizing enzymes

Comment:
- ATC code: J01MA02 S01AE03 S02AA15 S03AA07
- Chemical structure group: DG00617
- Product (DG00617): D00186<JP/US> D02216<JP/US>

Cross-references:
- PubChem: 319902622
